Mitochondrial pathway: mtDNA nucleoid
Species: Homo sapiens
Database: MitoCarta3.0 (Rath et al. 2021, PMID:33174596)
Parent terms: is a mtDNA maintenance

Members (11):
- POLRMT (RNA polymerase mitochondrial): (matrix)
- POLDIP2 (DNA polymerase delta interacting protein 2): (matrix)
- TWNK (twinkle mtDNA helicase): (matrix)
- MTERF1 (mitochondrial transcription termination factor 1): (matrix)
- ATAD3B (ATPase family AAA domain containing 3B): (inner membrane)
- TFAM (transcription factor A, mitochondrial): (matrix)
- POLG2 (DNA polymerase gamma 2, accessory subunit): (matrix)
- SSBP1 (single stranded DNA binding protein 1): (matrix)
- POLG (DNA polymerase gamma, catalytic subunit): (matrix)
- MTERF2 (mitochondrial transcription termination factor 2): (matrix)
- ATAD3A (ATPase family AAA domain containing 3A): (inner membrane)
